Relations of Homo sapiens NUDT3 in Comparative Toxicogenomics Database, through Pathway Commons
Pathway Commons computed the links between genes from records about chemicals. Many just mean that two genes share a chemical or a treatment in the cited papers.

NUDT3 has its expression controlled by INS [PMID 28628672].
NUDT3 is affected by 2,3,7,8-tetrachlorodibenzodioxine [PMID 18061397, 21215274]; 2-methylcholine [PMID 21179406]; 3-isobutyl-1-methyl-7H-xanthine [PMID 28628672]; Delta(9)-tetrahydrocannabinol [PMID 29691375]; aflatoxin B1 [PMID 30157460]; benzo[a]pyrene [PMID 18061397, 20106945, 27901495]; benzo[e]pyrene [PMID 30157460]; bisphenol A [PMID 31601247]; bisphenol F [PMID 28628672]; cisplatin [PMID 27392435]; cobalt dichloride [PMID 19376846]; cyclosporin A [PMID 25562108]; dexamethasone [PMID 28628672]; ethyl methanesulfonate [PMID 23649840]; formaldehyde [PMID 23649840]; fulvestrant [PMID 31601247]; indometacin [PMID 28628672]; ivermectin [PMID 32959892]; methapyrilene [PMID 30157460]; methotrexate [PMID 24449571]; methyl methanesulfonate [PMID 23649840]; silicon dioxide [PMID 25351596]; temozolomide [PMID 31758290]; urethane [PMID 28818685]; valproic acid [PMID 20546886, 21427059, 25979313, 28001369].